Relations of Homo sapiens MIRLET7A1HG in Comparative Toxicogenomics Database, through Pathway Commons

MIRLET7A1HG is affected by acrolein [PMID 32699268]; alpha-pinene [PMID 32699268]; ozone [PMID 32699268]; sodium arsenite [PMID 34032870]; volatile organic compound [PMID 32699268].